SR 90107A-ORG 31540
Mus musculus, Comparative Toxicogenomics Database, MeSH C417062

SR 90107A-ORG 31540 results in decreased activity of protein:
- F10 (PMID 8950779)
